Relations of Homo sapiens LINC01269 in Comparative Toxicogenomics Database, through Pathway Commons

LINC01269 is affected by Lactic Acid [PMID 30851411]; S-(1,2-dichlorovinyl)-L-cysteine [PMID 35811015]; aristolochic acid A [PMID 33212167]; lipopolysaccharide [PMID 35811015].